MNXR171335: reaction in the MetaNetX namespace

Reaction: H(+) + N,N',N'',N'''-tetraacetylchitotetraonate = N,N',N'',N'''-tetraacetylchitotetraono-1,5-lactone + H2O
Mass and charge balanced.
Compounds:
- H(+) (MNXM1; mnx:PROTON), H, charge 1, SMILES [H+]
- N,N',N'',N'''-tetraacetylchitotetraonate (MNXM746992; chebi:143151), C32H53N4O22, charge -1, SMILES CC(=O)N[C@H]1[C@H](O[C@@H]([C@H](O)[C@@H](NC(C)=O)C(=O)[O-])[C@H](O)CO)O[C@H](CO)[C@@H](O[C@@H]2O[C@H](CO)[C@@H](O[C@@H]3O[C@H](CO)[C@@H](O)[C@H](O)[C@H]3NC(C)=O)[C@H](O)[C@H]2NC(C)=O)[C@@H]1O
- N,N',N'',N'''-tetraacetylchitotetraono-1,5-lactone (MNXM746985; chebi:143143), C32H52N4O21, charge 0, SMILES CC(=O)N[C@H]1[C@H](O[C@H]2[C@H](O)[C@@H](NC(C)=O)C(=O)O[C@@H]2CO)O[C@H](CO)[C@@H](O[C@@H]2O[C@H](CO)[C@@H](O[C@@H]3O[C@H](CO)[C@@H](O)[C@H](O)[C@H]3NC(C)=O)[C@H](O)[C@H]2NC(C)=O)[C@@H]1O
- H2O (WATER; mnx:WATER), H2O, charge 0, SMILES [H]O[H]

The same reaction in each source database:
- Rhea 59564: N,N',N'',N'''-tetraacetylchitotetraono-1,5-lactone + H2O = N,N',N'',N'''-tetraacetylchitotetraonate + H(+)
